OptFlux repository model iAK692: genome-scale metabolic model of an organism that the file does not name

The model has 875 reactions, 839 metabolites and 692 genes. Metabolites by compartment: cytosol 665, extra_organism 88, extra_organism2 86.

Subsystems (reactions, genes):
- Cofactor and Prosthetic Group Biosynthesis: 110, 113
- Nucleotide Salvage Pathway: 44, 35
- Membrane Lipid Metabolism (fatty acid biosynthesis): 44, 13
- Cell Envelope Biosynthesis: 36, 51
- Purine and Pyrimidine Biosynthesis: 29, 24
- Arginine and Proline Metabolism: 28, 23
- Alternate Carbon Metabolism: 27, 34
- Photosynthesis system II: 26, 22
- tRNA Charging: 21, 30
- Tyrosine, Tryptophan, and Phenylalanine Metabolism: 18, 20
- Valine, Leucine, and Isoleucine Metabolism: 16, 15
- Glycolysis: 15, 17
- Pyruvate Metabolism: 14, 21
- Adenosylcobalamin biosynthesis I (early cobalt incorporation) -B12: 14, 17
- Carotenoid biosynthesis: 14, 8
- Pentose phosphate pathway: 12, 15
- Histidine Metabolism: 11, 15
- Threonine Lysine and Homoserine Metabolism: 11, 14
- Gluconeogenesis (exclude glycolysis rxn): 9, 13
- Cysteine Metabolism: 9, 12
- Glycine and Serine Metabolism: 9, 10
- Unassigned: 9, 9
- Adenosyl biosynthesis II (late cobalt incorporation) -B12: 9, 11
- Photosynthesis system I: 9, 34
- Macromolecules: 9, 0
- Tricarboxylic Acid Cycle (TCA cycle) / Citric Acid Cycle: 8, 8
- Alanine Aspartate and Asparagine Metabolism: 8, 18
- Oxidative Phosphorylation: 8, 26
- Cofactor and Prosthetic Group Biosynthesis --B6: 7, 5
- Methionine Metabolism: 7, 8
- Folate Metabolism: 7, 5
- Membrane Lipid Metabolism (phospholipid biosynthesis): 7, 10
- Membrane Lipid Metabolism: 7, 12
- 4-hydroxyphenylacetate degradation: 7, 2
- Chlorophyllide a biosynthesis: 7, 9
- Cofactor and Prosthetic Group Biosynthesis--Vitamin E: 6, 10
- Glutamate and Glutamine metabolism: 5, 4
- Nitrogen Metabolism: 5, 7
- Membrane Lipid Metabolism (Glycolipid biosynthesis): 4, 2
- Membrane Lipid Metabolism (fatty acid desaturation): 4, 3
- O2 exchange: 4, 0
- D-glucose exchange: 4, 0
- Anaplerotic Reactions: 3, 3
- Cofactor and Prosthetic Group Biosynthesis -B1: 3, 4
- Lipopolysaccharide Biosynthesis / Recycling: 3, 5
- Reactions with no subsystem: 3, 0
- Calvin cycle: 3, 5
- Pentose phosphate pathway/ carbon fixation: 2, 1
- HCO3 equilibration reaction: 2, 1
- Aerobic respiration - electron donor II: 2, 6
- Glutathione metabolism: 2, 2
- Methylglyoxal Metabolism: 2, 2
- Phycocyanobilin biosynthesis: 2, 2
- Sulfolipid biosynthesis: 2, 2
- Oxidative Phosphorylation--Chen Yange: 2, 0
- Exopolysaccharide transport: 2, 0
- Light transport: 2, 0
- CO2 exchange: 2, 0
- HCO3- entry: 2, 0
- Proton transport: 2, 0
- H2O exchange: 2, 0
- D-Fructose exchange: 2, 0
- D-Lactose exchange: 2, 0
- D-Galactose exchange: 2, 0
- Maltose exchange: 2, 0
- Sucrose exchange: 2, 0
- Citrate exchange: 2, 0
- Acetate exchange: 2, 0
- Phosphate exchange: 2, 0
- Sulfate exchange: 2, 0
- Nitrate exchange: 2, 0
- Mg exchange: 2, 0
- Calcium exchange: 2, 0
- Molybdenum exchange: 2, 0
- Sodium exchange: 2, 0
- K+ exchange: 2, 0
- Mn2+ exchange: 2, 0
- Ammonia exchange: 2, 0
- Cu2+ exchange: 2, 0
- Fe2+ exchange: 2, 0
- H2 exchange: 2, 0
- Co2+ exchange: 2, 0
- Cadmium exchange: 2, 0
- Fe3+ exchange: 2, 0
- Hydrogen peroxide transport via diffusion: 2, 0
- H2S transport via diffusion: 2, 0
- Hg2+ exchange: 2, 0
- Ni2+ exchange: 2, 0
- Nitrite exchange: 2, 0
- Superoxide anion exchange: 2, 0
- Sulfite exchange: 2, 0
- Adenine exchange: 2, 0
- Cytosine exchange: 2, 0
- Uracil exchange: 2, 0
- Thymidine exchange: 2, 0
- alpha-ketoglutarate exchange: 2, 0
- Succinate exchange: 2, 0
- Malate exchange: 2, 0
- Fumarate exchange: 2, 0
- Pyruvate exchange: 2, 0
- Ethanol exchange: 2, 0
- Lactate exchange: 2, 0
- Ribose transport via diffusion: 2, 0
- Thiamin exchange: 2, 0
- L-Isoleucine exchange: 2, 0
- L-Leucine exchange: 2, 0
- L-Lysine exchange: 2, 0
- L-Methionine exchange: 2, 0
- L-Phenylalanine exchange: 2, 0
- L-Threonine exchange: 2, 0
- L-Tryptophan exchange: 2, 0
- L-Valine exchange: 2, 0
- L-Arginine exchange: 2, 0
- L-Histidine exchange: 2, 0
- L-Alanine exchange: 2, 0
- L-Aspartate exchange: 2, 0
- L-Glutamate exchange: 2, 0
- L-Cysteine exchange: 2, 0
- Glycine exchange: 2, 0
- L-Proline exchange: 2, 0
- L-Serine exchange: 2, 0
- L-Tyrosine exchange: 2, 0
- L-Asparagine exchange: 2, 0
- L-Glutamine exchange: 2, 0
- L-Homoserine exchange: 2, 0
- Ornithine exchange: 2, 0
- L-1,2-propanediol exchange: 2, 0
- Urea exchange: 2, 0
- Glycerol exchange: 2, 0
- dCMP transport via diffusion: 2, 0
- dGMP transport via diffusion: 2, 0
- CTP exchange: 2, 0
- UTP exchange: 2, 0
- dTMP transport via diffusion: 2, 0
- dAMP transport via diffusion: 2, 0
- GTP exchange: 2, 0
- orotate exchange: 2, 0
- Gluconeogenesis: 1, 3
- Arginine biosynthesis II (acetyl cycle): 1, 1
- Membrane Lipid Metabolism fatty acid biosynthesis): 1, 4
- arsenate detoxification II: 1, 1
- Chlorophyll a biosynthesis I: 1, 1
- creatinine degradation I: 1, 2
- Entner-Doudoroff pathway: 1, 1
- glutathione-mediated detoxification: 1, 2
- Hydrogen oxidation II (aerobic): 1, 5
- UDP-D-xylose biosynthesis: 1, 0
- UDP-D-galacturonate biosynthesis: 1, 1
- Cofactor and Prosthetic Group Biosynthesis--biotin: 1, 1
- Cofactor and Prosthetic Group Biosynthesis--coenzyme B/coenzyme M regeneration: 1, 1
- Cofactor and Prosthetic Group Biosynthesis--coenzyme M biosynthesis: 1, 1
- ATP maintenance: 1, 0
- ATP synthesis from choloplast --Chla: 1, 8
- Lighting Reaction -- Chen Yang: 1, 0
- EPS biosynthesis: 1, 0
- Biomass: 1, 0
- Exchange and demand reactions: 1, 0
- Adenosylcobalamin(coenzymeB12) exchange: 1, 0
- Adenosylcobalamin(coenzymeB12): 1, 0